Anserine (cpd00926) in ModelSEED biochemistry

formula C10H16N4O3, charge 0, mass 240.0; SMILES Cn1cncc1C[C@H](NC(=O)CC[NH3+])C(=O)[O-]; InChIKey MYYIAHXIVFADCU-QMMMGPOBSA-N

Synonyms: (2S)-2-[(3-ammoniopropanoyl)amino]-3-(1-methyl-1H-imidazol-5-yl)propanoate; beta-Alanyl-N(pi)-methyl-L-histidine; beta-alanyl-Npi-methyl-L-histidine

KEGG C01262; MetaCyc CPD-401; ChEBI 58445; BiGG ans

Formed in:
- S-Adenosyl-L-methionine + Carnosine <=> S-Adenosyl-homocysteine + H+ + Anserine (rxn01546, EC 2.1.1.22)
- ATP + beta-Alanine + 1-Methylhistidine <=> PPi + AMP + H+ + Anserine (rxn02352, EC 6.3.2.11)
- H2O [inside] + ATP [inside] + Anserine [outside] => ADP [inside] + Phosphate [inside] + H+ [inside] + Anserine [inside] (rxn18654, EC 3.6.3.23)
- ATP + beta-Alanine + 1-Methylhistidine <=> ADP + Phosphate + H+ + Anserine (rxn39388)
Consumed in:
- H2O + Anserine <=> beta-Alanine + 1-Methylhistidine (rxn02353, EC 3.4.13.20, 3.4.13.5)